A biochemical reaction

## Equation
UDP-glucose + N6-Alkylaminopurine <=> UDP + N6-Alkylaminopurine-9-beta-D-glucoside

## Compounds
  UDP (C00015, C9H14N2O12P2)
  UDP-glucose (C00029, C15H24N2O17P2)
  N6-Alkylaminopurine (C02860, C5H4N5R)
  N6-Alkylaminopurine-9-beta-D-glucoside (C16676, C11H14N5O5R)

## Substrate-product pairs
  UDP / UDP-glucose (RC00005)
  N6-Alkylaminopurine / N6-Alkylaminopurine-9-beta-D-glucoside (RC00063)

Name of this reaction: UDP-glucose:N6-alkylaminopurine 9-glucosyltransferase
KEGG reaction R08369

## Enzymes
  cytokinin 7-beta-glucosyltransferase (EC 2.4.1.118)
